Pathway figure: Interplay of carbon dioxide and peroxide metabolism in mammalian cells
Paper: Interplay of carbon dioxide and peroxide metabolism in mammalian cells. Rafael Radi. J Biol Chem. 2022 Sep;298(9):102358. PMC9485056, F1

Caption: Decarboxylation reactions in redox pathways and relation with peroxide metabolism. Glycolysis yields pyruvate in the cytosol and enters mitochondria; in mitochondria pyruvate dehydrogenase, isocitrate dehydrogenase, and α-ketoglutarate dehydrogenase catalyze oxidative decarboxylation reactions that convert NAD+ to NADH and generate CO2. The reducing equivalents of NADH and FADH2 feed the mitochondrial electron transport chain in a process that finalizes with the four-electron reduction of molecular oxygen to water. In the course of electron transport there is small percentage leakage for the monovalent reduction of oxygen to O2•- that in turn dismutates enzymatically to H2O2. Mitochondria can emit H2O2 to extramitochondrial compartments. In the cytosol, glucose can also follow the pentose phosphate pathway, which in its oxidative phase yields NADPH and CO2, the latter by the action of 6-phosphogluconate dehydrogenase. The reducing equivalents of NADPH can be used for a number of redox reactions, most notably in the context of this review for the formation of O2•- (and subsequently H2O2) via the membrane bound NADPH oxidases (e.g., toward the phagosome), •NO synthesis by NOS, and peroxide detoxification (in GSH- or thioredoxin-based peroxidatic systems). TCA cycle, tricarboxylic acid cycle.
